RHAG (Homo sapiens): relations recorded in HumanCyc
These relations were computed from reaction records, so a cited paper may support only one of the underlying steps.

RHAG catalyses a step that precedes the step catalysed by CPS1 [PMID 6249820, 7248316]; GLUL [PMID 8551033, 9359847]; GMPR; GMPR2; GNPDA1; GNPDA2.
RHAG controls transport of the chemical ammonium [PMID 9454778, 11062476, 11861637].